Rap1gap2 (MGI:MGI:3028623)
GO-CAM causal activity model. Organism: Mus musculus.

Annotated activities:
- Rap1gap2 has GTPase activator activity [direct assay: PMID 22732430]
- Rap1gap2 acts causally upstream of or within negative regulation of neuron projection development [direct assay: PMID 22732430]
Other statements:
- Rap1gap2 (located in cytoplasm) [direct assay: PMID 22732430]
- Rap1gap2 (located in neuron projection) [direct assay: PMID 22732430]